Organism: Homo sapiens

Steps (the source gives no order; links and order are inferred where one step's product is used by another):

Reaction 1: Complex assembly
Reaction: B-cell antigen (BCL6) [extracellular region] + BCR complex -> B-cell antigen/BCR complex
Where:
  BCR complex = complex of Ig-beta (CD79B), Ig-alpha (CD79A), BCR
  B-cell antigen/BCR complex = complex of Ig-beta (CD79B), B-cell antigen (BCL6), Ig-alpha (CD79A), BCR
Next: step 2, step 10

Reaction 2: Complex assembly
Reaction: Lyn + B-cell antigen/BCR complex -> B-cell antigen/BCR complex/LYN {form 2}
Catalysed by: CD45 (PTPRC) {active}
Negative regulators: PAG1/CSK
Where:
  B-cell antigen/BCR complex/LYN {form 2} = complex of Lyn {active, O4'-phospho-L-tyrosine at 396}, Ig-beta (CD79B), Ig-alpha (CD79A), B-cell antigen (BCL6), BCR
  PAG1/CSK = complex of PAG1 {O4'-phospho-L-tyrosine at 317}, CSK {active}
Evidence (PubMed): 7499277
Next: step 3, step 13, step 5, step 8, step 19

Reaction 3
Reaction: CD22 -> CD22 {active, O4'-phospho-L-tyrosine at 762, O4'-phospho-L-tyrosine at 807, O4'-phospho-L-tyrosine at 822, O4'-phospho-L-tyrosine at 842}
Catalysed by: B-cell antigen/BCR complex/LYN {form 2}
Evidence (PubMed): 1279802
Next: step 4

Reaction 4
Reaction: SHP1 (PTPN6) -> SHP1 (PTPN6) {active}
Catalysed by: CD22 {active, O4'-phospho-L-tyrosine at 762, O4'-phospho-L-tyrosine at 807, O4'-phospho-L-tyrosine at 822, O4'-phospho-L-tyrosine at 842}
Evidence (PubMed): 7618087, 7542197
Next: step 5

Reaction 5: Complex assembly
Reaction: B-cell antigen/BCR complex/LYN {form 2} + Syk -> B-cell antigen/BCR complex/LYN/SYK
Negative regulators: SHP1 (PTPN6) {active}
Where:
  B-cell antigen/BCR complex/LYN/SYK = complex of Lyn {active, O4'-phospho-L-tyrosine at 396}, Ig-beta (CD79B), Ig-alpha (CD79A), Syk {active, O4'-phospho-L-tyrosine at 323, O4'-phospho-L-tyrosine at 525}, B-cell antigen (BCL6), BCR
Evidence (PubMed): 9058799
Next: step 18, step 6

Reaction 6: Complex assembly
Reaction: B-cell antigen/BCR complex/LYN/SYK + BLNK -> B-cell antigen/BCR complex/LYN/SYK/BLNK
Where:
  B-cell antigen/BCR complex/LYN/SYK/BLNK = complex of BLNK {active, O4'-phospho-L-tyrosine at 72, O4'-phospho-L-tyrosine at 84, O4'-phospho-L-tyrosine at 96, O4'-phospho-L-tyrosine at 178, O4'-phospho-L-tyrosine at 189}, Lyn {active, O4'-phospho-L-tyrosine at 396}, Ig-beta (CD79B), Ig-alpha (CD79A), Syk {active, O4'-phospho-L-tyrosine at 323, O4'-phospho-L-tyrosine at 525}, B-cell antigen (BCL6), BCR
Evidence (PubMed): 11909947
Next: step 9, step 7, step 15

Reaction 7
Reaction: SHC/GRB2/SOS1 {form 1} -> SHC/GRB2/SOS1 {active, form 1}
Catalysed by: B-cell antigen/BCR complex/LYN/SYK/BLNK
Where:
  SHC/GRB2/SOS1 {form 1} = complex of SHC (SHC1), SOS1, Grb2
  SHC/GRB2/SOS1 {active, form 1} = complex of SHC (SHC1), SOS1, Grb2
Next: step 29

Reaction 8
Reaction: CD19 -> CD19 {active, O4'-phospho-L-tyrosine at 391}
Catalysed by: B-cell antigen/BCR complex/LYN {form 2}
Evidence (PubMed): 7687428
Next: step 9, step 18

Reaction 9
Reaction: VAV2 -> VAV2 {active, O4'-phospho-L-tyrosine}
Catalysed by: CD19 {active, O4'-phospho-L-tyrosine at 391} | B-cell antigen/BCR complex/LYN/SYK/BLNK
Evidence (PubMed): 9620684
Next: step 18, step 21

Reaction 10: Complex assembly
Reaction: FcgammaRIIB (FCGR2B) + B-cell antigen/BCR complex -> B-cell antigen/BCR complex/FcgammaRIIB
Where:
  B-cell antigen/BCR complex/FcgammaRIIB = complex of Ig-beta (CD79B), B-cell antigen (BCL6), FcgammaRIIB (FCGR2B), Ig-alpha (CD79A), BCR
Evidence (PubMed): 9221755
Next: step 12, step 11

Reaction 11: Complex assembly
Reaction: p62DOK (DOK1) + RasGAP (RASA1) + SHIP -> RasGAP/p62DOK/SHIP
Catalysed by: B-cell antigen/BCR complex/FcgammaRIIB
Where:
  RasGAP/p62DOK/SHIP = complex of p62DOK (DOK1) {active}, RasGAP (RASA1), SHIP
Evidence (PubMed): 10755621
Next: step 29

Reaction 12: Complex assembly
Reaction: CSK + RasGAP (RASA1) -> RasGAP/Csk
Catalysed by: B-cell antigen/BCR complex/FcgammaRIIB
Where:
  RasGAP/Csk = complex of RasGAP (RASA1), CSK {active}
Next: step 13

Reaction 13
Reaction: B-cell antigen/BCR complex/LYN {form 2} -> B-cell antigen/BCR complex/LYN {form 1}
Catalysed by: RasGAP/Csk
Where:
  B-cell antigen/BCR complex/LYN {form 1} = complex of Ig-beta (CD79B), Ig-alpha (CD79A), B-cell antigen (BCL6), Lyn {inactive, O4'-phospho-L-tyrosine at 507}, BCR

Reaction 14: Transport
Reaction: Btk [cytoplasm] -> Btk [plasma membrane]
Catalysed by: PI-3-4-5-P3
Negative regulators: SHIP
Evidence (PubMed): 9586640, 11279148
Next: step 15

Reaction 15: Complex assembly
Reaction: B-cell antigen/BCR complex/LYN/SYK/BLNK + PLCgamma2 (PLCG2) [cytoplasm] + Btk [plasma membrane] -> B-cell antigen/BCR complex/Btk/LYN/SYK/BLNK/PLCgamma2
Negative regulators: SAB (SH3BP5) | IBtk
Where:
  B-cell antigen/BCR complex/Btk/LYN/SYK/BLNK/PLCgamma2 = complex of BLNK {active, O4'-phospho-L-tyrosine at 72, O4'-phospho-L-tyrosine at 84, O4'-phospho-L-tyrosine at 96, O4'-phospho-L-tyrosine at 178, O4'-phospho-L-tyrosine at 189}, Lyn {active, O4'-phospho-L-tyrosine at 396}, Btk, PLCgamma2 (PLCG2) {active}, Ig-beta (CD79B), Ig-alpha (CD79A), Syk {active, O4'-phospho-L-tyrosine at 323, O4'-phospho-L-tyrosine at 525}, B-cell antigen (BCL6), BCR
Evidence (PubMed): 10339589, 12780340, 11577348, 11226282
Next: step 17, step 25, step 37

Reaction 16: Complex assembly
Reaction: SHP1 (PTPN6) + B-cell antigen/BCR complex/Btk/LYN/SYK/BLNK/PLCgamma2/CD72 -> B-cell antigen/BCR complex/Btk/LYN/SYK/BLNK/PLCgamma2 + CD72/SHP1
Where:
  B-cell antigen/BCR complex/Btk/LYN/SYK/BLNK/PLCgamma2/CD72 = complex of Lyn {active, O4'-phospho-L-tyrosine at 396}, BLNK {active, O4'-phospho-L-tyrosine at 72, O4'-phospho-L-tyrosine at 84, O4'-phospho-L-tyrosine at 96, O4'-phospho-L-tyrosine at 178, O4'-phospho-L-tyrosine at 189}, Btk, PLCgamma2 (PLCG2) {active}, Ig-beta (CD79B), CD72 {O4'-phospho-L-tyrosine}, Ig-alpha (CD79A), B-cell antigen (BCL6), Syk {active, O4'-phospho-L-tyrosine at 323, O4'-phospho-L-tyrosine at 525}, BCR
  CD72/SHP1 = complex of SHP1 (PTPN6) {active}, CD72 {inactive}
Evidence (PubMed): 11356834
Next: step 17, step 25, step 37

Reaction 17
Reaction: BCAP -> BCAP {active, O4'-phospho-L-tyrosine}
Catalysed by: B-cell antigen/BCR complex/Btk/LYN/SYK/BLNK/PLCgamma2
Next: step 18

Reaction 18: Complex assembly
Reaction: CD19 {active, O4'-phospho-L-tyrosine at 391} + BCAP {active, O4'-phospho-L-tyrosine} + PI3K {form 2} [plasma membrane] -> PI3K/BCAP/CD19 {active} [plasma membrane] + PI3K {active, form 1} [plasma membrane]
Catalysed by: VAV2 {active, O4'-phospho-L-tyrosine} | B-cell antigen/BCR complex/LYN/SYK
Where:
  PI3K {form 2} = complex of P110-alpha (PIK3CA), PIK3R1
  PI3K/BCAP/CD19 {active} = complex of PIK3R1, CD19 {active, O4'-phospho-L-tyrosine at 391}, P110-alpha (PIK3CA), BCAP {active, O4'-phospho-L-tyrosine}
  PI3K {active, form 1} = complex of P110-alpha (PIK3CA), PIK3R1
Evidence (PubMed): 11163197, 7528218
Next: step 24, step 19, step 23

Reaction 19
Reaction: Bam32 (DAPP1) -> Bam32 (DAPP1) {active, O4'-phospho-L-tyrosine at 139}
Catalysed by: PI3K {active, form 1} [plasma membrane] | B-cell antigen/BCR complex/LYN {form 2}
Evidence (PubMed): 10770799, 11102801
Next: step 20, step 21

Reaction 20: Complex assembly
Reaction: Bam32 (DAPP1) {active, O4'-phospho-L-tyrosine at 139} + HPK1 (MAP4K1) -> Bam32/HPK1
Where:
  Bam32/HPK1 = complex of HPK1 (MAP4K1), Bam32 (DAPP1) {active, O4'-phospho-L-tyrosine at 139}
Evidence (PubMed): 14563325
Next: step 47

Reaction 21
Reaction: NFATc (NFATC1) {O-phospho-L-serine at 117} -> NFATc (NFATC1) {active}
Takes place in: cytoplasm
Catalysed by: VAV2 {active, O4'-phospho-L-tyrosine} | Calcineurin {active}
Negative regulators: Bam32 (DAPP1) {active, O4'-phospho-L-tyrosine at 139}
Where:
  Calcineurin {active} = complex of Calcineurin A alpha (PPP3CA), Calcineurin A beta (PPP3CB), Calcineurin A gamma (PPP3CC)
Evidence (PubMed): 11080163, 10770799
Next: step 22

Reaction 22: Transport
Reaction: NFATc (NFATC1) {active} [cytoplasm] -> NFATc (NFATC1) {active} [nucleus]
Next: cytokine secretion

Reaction 23
Reaction: Akt1 -> Akt1 {active, O-phospho-L-threonine at 308, O-phospho-L-serine at 473, O4'-phospho-L-tyrosine at 474}
Takes place in: cytoplasm
Catalysed by: PI3K/BCAP/CD19 {active} [plasma membrane]
Evidence (PubMed): 11781242
Next: step 40

Reaction 24
Reaction: PI-4-5-P2 -> PI-3-4-5-P3
Takes place in: plasma membrane
Catalysed by: PI3K {active, form 1}
Negative regulators: PTEN {active} [cytoplasm]

Reaction 25
Reaction: PI-4-5-P2 -> IP3 + DAG
Catalysed by: B-cell antigen/BCR complex/Btk/LYN/SYK/BLNK/PLCgamma2
Negative regulators: SHIP
Next: step 36, step 26

Reaction 26
Reaction: PKC (PRRT2) -> PKC (PRRT2) {active}
Catalysed by: DAG | Ca2+ [cytoplasm]
Next: step 34, step 29, step 27

Reaction 27
Reaction: CARD11 -> CARD11 {active}
Catalysed by: PKC (PRRT2) {active}
Next: step 28

Reaction 28: Complex assembly
Reaction: CARD11 {active} + TAK1 (MAP3K7) + BCL10 + MALT1 -> CARD11/BCL10/MALT1/TAK1 {active}
Where:
  CARD11/BCL10/MALT1/TAK1 {active} = complex of CARD11, MALT1, BCL10, TAK1 (MAP3K7) {active}
Evidence (PubMed): 15541657, 11356195, 12867038
Next: step 41

Reaction 29
Reaction: HRAS + GTP -> GDP + HRAS {active}
Catalysed by: SHC/GRB2/SOS1 {active, form 1} | PKC (PRRT2) {active}
Negative regulators: RasGAP/p62DOK/SHIP
Evidence (PubMed): 12730099, 7717978, 10640270, 9763608
Next: step 30

Reaction 30
Reaction: RAF1 -> RAF1 {active, O-phospho-L-threonine at 268}
Catalysed by: HRAS {active}
Next: step 31

Reaction 31
Reaction: MEK1 (MAP2K1) -> MEK1 (MAP2K1) {active}
Catalysed by: RAF1 {active, O-phospho-L-threonine at 268}
Next: step 32

Reaction 32
Reaction: Erk1-2 -> Erk1-2-active (MAPK3) {active} [cytoplasm]
Catalysed by: MEK1 (MAP2K1) {active}
Where:
  Erk1-2 = any of Erk1 (MAPK3), Erk2 (MAPK1)
  Erk1-2-active (MAPK3) {active} = any of Erk1 (MAPK3) {active, O-phospho-L-threonine at 201, O4'-phospho-L-tyrosine at 203}, Erk2 (MAPK1) {active, O-phospho-L-threonine at 182, O4'-phospho-L-tyrosine at 184}
Next: step 33

Reaction 33: Transport
Reaction: Erk1-2-active (MAPK3) {active} [cytoplasm] -> Erk1-2-active (MAPK3) {active} [nucleus]

Reaction 34
Reaction: ELK1 -> ELK1 {active, O-phospho-L-serine at 383, O-phospho-L-serine at 389}
Takes place in: nucleus
Catalysed by: PKC (PRRT2) {active}
Next: step 35, re-entry into mitotic cell cycle

Reaction 35
Reaction: Fos -> Fos {active}
Takes place in: nucleus
Catalysed by: ELK1 {active, O-phospho-L-serine at 383, O-phospho-L-serine at 389}
Next: step 52

Reaction 36: Transport
Reaction: Ca2+ -> Ca2+ [cytoplasm]
Catalysed by: IP3
Evidence (PubMed): 9820480

Reaction 37: Complex assembly
Reaction: B-cell antigen/BCR complex/Btk/LYN/SYK/BLNK/PLCgamma2 + CD72 -> B-cell antigen/BCR complex/Btk/LYN/SYK/BLNK/PLCgamma2/CD72 {inactive}
Where:
  B-cell antigen/BCR complex/Btk/LYN/SYK/BLNK/PLCgamma2/CD72 {inactive} = complex of Lyn {active, O4'-phospho-L-tyrosine at 396}, BLNK {active, O4'-phospho-L-tyrosine at 72, O4'-phospho-L-tyrosine at 84, O4'-phospho-L-tyrosine at 96, O4'-phospho-L-tyrosine at 178, O4'-phospho-L-tyrosine at 189}, Btk, PLCgamma2 (PLCG2) {active}, Ig-beta (CD79B), CD72 {O4'-phospho-L-tyrosine}, Ig-alpha (CD79A), B-cell antigen (BCL6), Syk {active, O4'-phospho-L-tyrosine at 323, O4'-phospho-L-tyrosine at 525}, BCR
Evidence (PubMed): 10820378
Next: cell survival

Reaction 38: Transport with reaction
Reaction: PDK1 (PDPK1) [cytoplasm] -> PDK1 (PDPK1) {active} [plasma membrane]
Catalysed by: PI-3-4-5-P3
Next: step 39

Reaction 39
Reaction: Akt1 -> Akt1 {active, O-phospho-L-threonine at 308, O-phospho-L-serine at 473, O4'-phospho-L-tyrosine at 474}
Takes place in: cytoplasm
Catalysed by: PDK1 (PDPK1) {active} [plasma membrane]
Next: step 40

Reaction 40: Transport
Reaction: Akt1 {active, O-phospho-L-threonine at 308, O-phospho-L-serine at 473, O4'-phospho-L-tyrosine at 474} [cytoplasm] -> Akt1 {active, O-phospho-L-threonine at 308, O-phospho-L-serine at 473, O4'-phospho-L-tyrosine at 474} [plasma membrane]
Catalysed by: PI-3-4-5-P3
Next: step 41

Reaction 41: Complex assembly
Reaction: IKK complex {form 1} [cytoplasm] -> NEMO (IKBKG) {inactive} + IKK alpha (CHUK) + IKK beta (IKBKB) {active}
Catalysed by: CARD11/BCL10/MALT1/TAK1 {active} | Akt1 {active, O-phospho-L-threonine at 308, O-phospho-L-serine at 473, O4'-phospho-L-tyrosine at 474} [plasma membrane] | TRAF6
Where:
  IKK complex {form 1} = complex of IKK alpha (CHUK), IKK beta (IKBKB), NEMO (IKBKG)
Next: step 45, step 42

Reaction 42: Complex assembly
Reaction: NF-kappa-B/RelA/I kappa B alpha {inactive} [cytoplasm] -> NF-kappa-B/RelA {active} [cytoplasm] + I kappa B alpha (NFKBIA) {inactive, O-phospho-L-serine at 36}
Catalysed by: NF-kappa-B/RelA {active} [cytoplasm] | IKK beta (IKBKB) {active}
Where:
  NF-kappa-B/RelA/I kappa B alpha {inactive} = complex of RelA, I kappa B alpha (NFKBIA) {active}, NF-kappa-B (NFKB1)
  NF-kappa-B/RelA {active} = complex of NF-kappa-B (NFKB1), RelA
Evidence (PubMed): 9271416, 11356195
Next: step 43, step 45, ubiquitin-dependent protein catabolic process

Reaction 43: Transport
Reaction: NF-kappa-B/RelA {active} [cytoplasm] -> NF-kappa-B/RelA {active} [nucleus]
Negative regulators: I kappa B alpha (NFKBIA) {active} [cytoplasm]
Next: step 60, step 58, step 44, cytokine secretion

Reaction 44
Reaction: BCL2A1 + OCT2 (POU2F2) -> OCT2 (POU2F2) {active} + BCL2A1 {active}
Catalysed by: NF-kappa-B/RelA {active} [nucleus]
Evidence (PubMed): 10430908, 9360945

Reaction 45: Complex assembly
Reaction: NF-kappa-B/RelA/I kappa B beta {inactive} [cytoplasm] -> I kappa B beta (NFKBIB) {inactive}
Catalysed by: IKK beta (IKBKB) {active} | NF-kappa-B/RelA {active} [cytoplasm]
Where:
  NF-kappa-B/RelA/I kappa B beta {inactive} = complex of I kappa B beta (NFKBIB) {active}, RelA, NF-kappa-B (NFKB1)
Next: ubiquitin-dependent protein catabolic process

Reaction 46
Reaction: Rac1 -> Rac1 {active}
Catalysed by: VAV2 {active}
Next: step 47, actin cytoskeleton organization

Reaction 47
Reaction: MEKK1 (MAP3K1) -> MEKK1 (MAP3K1) {active}
Catalysed by: Bam32/HPK1 | TAK1 (MAP3K7) {active} | Rac1 {active}
Evidence (PubMed): 14563325
Next: step 48, step 50

Reaction 48
Reaction: p38 alpha (MAPK14) -> p38 alpha (MAPK14) {active, O-phospho-L-threonine at 180, O4'-phospho-L-tyrosine at 182}
Catalysed by: MEKK1 (MAP3K1) {active}
Next: step 49

Reaction 49
Reaction: Jun -> Jun {active, O-phospho-L-serine at 63, O-phospho-L-serine at 73}
Takes place in: nucleus
Catalysed by: p38 alpha (MAPK14) {active, O-phospho-L-threonine at 180, O4'-phospho-L-tyrosine at 182}
Next: step 52

Reaction 50
Reaction: Jnk1 (MAPK8) -> Jnk1 (MAPK8) {active, O-phospho-L-threonine at 183, O4'-phospho-L-tyrosine at 185}
Catalysed by: MEKK1 (MAP3K1) {active}
Next: step 51

Reaction 51
Reaction: Jun -> Jun {active, O-phospho-L-serine at 63, O-phospho-L-serine at 73}
Takes place in: nucleus
Catalysed by: Jnk1 (MAPK8) {active, O-phospho-L-threonine at 183, O4'-phospho-L-tyrosine at 185} | Erk1 (MAPK3) {active}
Negative regulators: CK2A1 (CSNK2A1)
Next: step 52

Reaction 52: Complex assembly
Reaction: Fos {active} + Jun {active, O-phospho-L-serine at 63, O-phospho-L-serine at 73} -> JUN/FOS {active, form 3}
Takes place in: nucleus
Where:
  JUN/FOS {active, form 3} = complex of Jun {O-phospho-L-serine at 63, O-phospho-L-serine at 73}, Fos

Reaction 53
Reaction: CaM -> CaM {active, O4'-phospho-L-tyrosine at 99}
Catalysed by: Ca2+ [cytoplasm]
Next: step 56, step 54

Reaction 54
Reaction: CAMK (CAMK2G) -> CAMK (CAMK2G) {active}
Catalysed by: CaM {active, O4'-phospho-L-tyrosine at 99}
Next: step 55

Reaction 55
Reaction: ETS1 -> ETS1 {active}
Catalysed by: CAMK (CAMK2G) {active}

Reaction 56
Reaction: Calcineurin -> Calcineurin {active}
Catalysed by: CaM {active, O4'-phospho-L-tyrosine at 99}
Where:
  Calcineurin = complex of Calcineurin A alpha (PPP3CA), Calcineurin A beta (PPP3CB), Calcineurin A gamma (PPP3CC)

Reaction 57: Transport
Reaction: I kappa B beta (NFKBIB) {active} [cytoplasm] -> I kappa B beta (NFKBIB) {active} [nucleus]
Next: step 58

Reaction 58: Gene expression
Product: I kappa B beta (NFKBIB)
Takes place in: nucleus
Activated by: NF-kappa-B/RelA {active}
Negative regulators: I kappa B beta (NFKBIB) {active}

Reaction 59: Transport
Reaction: I kappa B alpha (NFKBIA) {active} [cytoplasm] -> I kappa B alpha (NFKBIA) {active} [nucleus]
Next: step 60

Reaction 60: Gene expression
Product: I kappa B alpha (NFKBIA)
Takes place in: nucleus
Activated by: NF-kappa-B/RelA {active}
Negative regulators: I kappa B alpha (NFKBIA) {active}
Evidence (PubMed): 16200195

Reaction 61: Transport
Reaction: Ca2+ [extracellular region] -> Ca2+ [cytoplasm]

Members (69): AKT1, BCL10, BCL2A1, BCL6, BCR, BLNK, BTK, CAMK2G, CARD11, CD19, CD22, CD72, CD79A, CD79B, CHUK, CSK, CSNK2A1, DAPP1, DOK1, ELK1, ETS1, FCGR2B, FOS, GRB2, HRAS, IBTK, IKBKB, IKBKG, JUN, LYN, MALT1, MAP2K1, MAP3K1, MAP3K7, MAP4K1, MAPK1, MAPK14, MAPK3, MAPK8, NFATC1, NFKB1, NFKBIA, NFKBIB, O00145, P62158, PAG1, PDPK1, PIK3CA, PIK3R1, PLCG2, POU2F2, PPP3CA, PPP3CB, PPP3CC, PRRT2, PTEN, PTPN6, PTPRC, Q5VTR6, RAC1, RAF1, RASA1, RELA, SH3BP5, SHC1, SOS1, SYK, TRAF6, VAV2

Pathway: BCR signaling pathway
NCI-Nature Pathway Interaction Database bcr_5pathway

Outcomes:
- ubiquitin-dependent protein catabolic process: activated by: I kappa B beta (NFKBIB) {inactive}
- ubiquitin-dependent protein catabolic process: activated by: I kappa B alpha (NFKBIA) {inactive, O-phospho-L-serine at 36}
- cytokine secretion: negative regulators: cytokine secretion
- cytokine secretion: activated by: NFATc (NFATC1) {active}
- cell survival: activated by: B-cell antigen/BCR complex/Btk/LYN/SYK/BLNK/PLCgamma2/CD72 {inactive}
- re-entry into mitotic cell cycle: activated by: ELK1 {active, O-phospho-L-serine at 383, O-phospho-L-serine at 389}
- actin cytoskeleton organization: activated by: Rac1 {active}